Receptor: LAG3
Organism: Homo sapiens
Protein name: Lymphocyte activation gene 3 protein

Ligands in cell-cell communication lists:
1. FGL1 (Fibrinogen-like protein 1): listed by CellPhoneDB v5, ConnectomeDB2025, ICELLNET (via LIANA), ICELLNET v2, LIANA consensus, NicheNet v2, connectomeDB2020; Signaling by Fibroblast growth factor; ligand-receptor; Checkpoint: Lag3; secreted ligand; PMID 30580966
2. CLEC4G (C-type lectin domain family 4 member G): listed by ConnectomeDB2025, ICELLNET (via LIANA), ICELLNET v2, LIANA consensus, NicheNet v2, connectomeDB2020; Checkpoint: Lag3; plasma membrane ligand; inferred from the human pair; PMID 24769443
3. LGALS3 (Galectin-3): listed by ConnectomeDB2025, ICELLNET (via LIANA), ICELLNET v2, LIANA consensus, NicheNet v2, connectomeDB2020; Checkpoint: Lag3; secreted ligand; inferred from the human pair; PMID 25691328
4. HLA-DPB1 (HLA class II histocompatibility antigen, DP beta 1 chain): listed by ICELLNET (via LIANA), ICELLNET v2, LIANA consensus, NicheNet v2; Checkpoint: Lag3; PMID 26927206, 22437870
5. HLA-DQA1 (HLA class II histocompatibility antigen, DQ alpha 1 chain): listed by ICELLNET (via LIANA), ICELLNET v2, LIANA consensus, NicheNet v2; Checkpoint: Lag3; PMID 26927206, 22437870
6. HLA-DQA2 (HLA class II histocompatibility antigen, DQ alpha 2 chain): listed by ICELLNET (via LIANA), ICELLNET v2, LIANA consensus, NicheNet v2; Checkpoint: Lag3; PMID 26927206, 22437870
7. HLA-DQB1 (HLA class II histocompatibility antigen, DQ beta 1 chain): listed by ICELLNET (via LIANA), ICELLNET v2, LIANA consensus, NicheNet v2; Checkpoint: Lag3; PMID 26927206, 22437870
8. HLA-DQB2 (HLA class II histocompatibility antigen, DQ beta 2 chain): listed by ICELLNET (via LIANA), ICELLNET v2, LIANA consensus, NicheNet v2; Checkpoint: Lag3; PMID 26927206, 22437870
9. HLA-DRA (HLA class II histocompatibility antigen, DR alpha chain): listed by ICELLNET (via LIANA), ICELLNET v2, LIANA consensus, NicheNet v2; Checkpoint: Lag3; PMID 26927206, 22437870
10. HLA-DRB1 (HLA class II histocompatibility antigen, DRB1 beta chain): listed by ICELLNET (via LIANA), ICELLNET v2, LIANA consensus, NicheNet v2; Checkpoint: Lag3; PMID 26927206, 22437870
11. HLA-DRB3 (HLA class II histocompatibility antigen, DR beta 3 chain): listed by ICELLNET (via LIANA), ICELLNET v2, LIANA consensus, NicheNet v2; Checkpoint: Lag3; PMID 26927206, 22437870
12. HLA-DRB4 (HLA class II histocompatibility antigen, DR beta 4 chain): listed by ICELLNET (via LIANA), ICELLNET v2, LIANA consensus, NicheNet v2; Checkpoint: Lag3; PMID 26927206, 22437870
13. HLA-DRB5 (HLA class II histocompatibility antigen, DR beta 5 chain): listed by ICELLNET (via LIANA), ICELLNET v2, LIANA consensus, NicheNet v2; Checkpoint: Lag3; PMID 26927206, 22437870
14. HLA-DPA1 (HLA class II histocompatibility antigen, DP alpha 1 chain): listed by ICELLNET (via LIANA), ICELLNET v2, LIANA consensus; Checkpoint: Lag3; PMID 26927206, 22437870
15. SNCA (Alpha-synuclein): listed by ConnectomeDB2025, LIANA consensus, connectomeDB2020; secreted ligand; PMID 27708076
16. HLA-DPA2: listed by ICELLNET v2; Checkpoint: Lag3; PMID 26927206, 22437870
17. HLA-DPA3: listed by ICELLNET v2; Checkpoint: Lag3; PMID 26927206, 22437870
18. HLA-DPB2: listed by ICELLNET v2; Checkpoint: Lag3; PMID 26927206, 22437870
19. HLA-DQB3: listed by ICELLNET v2; Checkpoint: Lag3; PMID 26927206, 22437870
20. HLA-DRB2: listed by ICELLNET v2; Checkpoint: Lag3; PMID 26927206, 22437870
21. HLA-DRB6: listed by ICELLNET v2; Checkpoint: Lag3; PMID 26927206, 22437870
22. HLA-DRB7: listed by ICELLNET v2; Checkpoint: Lag3; PMID 26927206, 22437870
23. HLA-DRB8: listed by ICELLNET v2; Checkpoint: Lag3; PMID 26927206, 22437870
24. HLA-DRB9: listed by ICELLNET v2; Checkpoint: Lag3; PMID 26927206, 22437870